Simplified metabolic pathway of tamoxifen in humans
Unveiling the Impact of Morphine on Tamoxifen Metabolism in Mice in vivo. Florian Gabel, et al. Front Oncol. 2020;10:25. PMC7046683, F1

Simplified metabolic pathway of tamoxifen in humans. Compounds in green and red are the active and inactive metabolites of tamoxifen, respectively.

Possible Homo sapiens genes, matched automatically to the figure's text: CYP2D6
